Pathway: L-proline biosynthesis
Organism: Mycobacterium avium (strain 104)

Class: Amino-acid biosynthesis

Sub-pathway: L-glutamate 5-semialdehyde from L-glutamate
Step 1 of 2: Glutamate 5-kinase, gene proB (MAV_1732), UniProt A0QDH1, EC 2.7.2.11
  L-glutamate + ATP = L-glutamyl 5-phosphate + ADP [RHEA:14877]
  Location: Cytoplasm
  Evidence for the pathway: by sequence model
